Developmental Lineage of Mammary Stem Cells (SBML model, repository LucaSforza/apricopt-sbml2sim)

Organism: Homo sapiens
Publication: PMID 22426022, PMID 38289401, PMID 18940734, PMID 25117682, PMID 33085328, PMID 34295896, PMID 17785410, PMID 33082117, PMID 18371393, PMID 15300011, PMID 17873348, PMID 11782400, PMID 27796946, PMID 38427729, PMID 25482617, PMID 28135720, PMID 16397499, PMID 16395311, PMID 22809143, PMID 17420292, PMID 24888586, PMID 33191272
Annotated as: Reactome R-HSA-9938206

During embryonic development in mammals, mammary stem cells (MaSCs) are derived from embryonic non-neural surface ectoderm (Nakanoh et al. 2024, reviewed in Donovan and Cascella 2022). Embryonic ectodermal cells first produce epithelial cells of the mammary ridge in humans, which likely correspond to epithelial cells of the mammary placode in mice. However, as intermediary cell states during human mammary gland development have not been immunohistochemically characterized, and as direct extrapolation from findings in mouse may not be justified (reviewed in Gusterson and Stein 2012), only non-neural surface ectoderm cells and MaSCs have been included in this lineage and the intermediary states will be included as the data becomes available.MaSCs have been studied in detail in mouse development, and have been much less characterized in humans. In the mouse, MaSCs are defined as those cells that are able to generate a functional mammary gland when transplanted in vivo (Shackleton et al. 2006; Stingl et al. 2006), but there is evidence that expression of certain markers in mouse MaSCs changes during different stages of mammary gland morphogenesis e.g. during pregnancy (Desgrosellier et al. 2014). Most data available on human MaSCs is derived from adult stem-like cells in human mammary glands that are able to differentiate in vitro into both myoepithelial and ductal (luminal) epithelial cells and thus are also known as mammary bipotent progenitors (MBiPs). It is uncertain how much these adult human MaSCs/MBiPs differ from embryonic and fetal MaSCs. Multiple reports agree on MaSCs residing within the basal epithelial cell subpopulation in both humans and mice, but the definitive list of markers that can be used to isolate pure MaSCs from within the basal epithelial subset has not been defined (reviewed in Phillips and Kuperwasser 2014).Mouse MaSCs are first apparent in mammary placodes. Lef1 (Lymphoid Enhancer Binding Factor 1) is a transcription factor that binds to beta-catenin (Ctnnb1) after activation by Wnt/β-catenin signaling. The Lef1:Ctnnb1 complex plays a critical role in controlling the transcription of genes involved in mouse mammary placode formation by driving epithelial cell proliferation and differentiation during the early stages of mammary gland development (reviewed in Lindvall et al. 2007). WNT ligand Wnt10b plays an important role in the embryonic stages of mouse mammary gland development, including placode and bud formation (reviewed in Watson and Khaled 2020, Slepicka et al. 2021). Besides Wnt10b, Wnt6 and Wnt10a are also implicated in mouse mammary bud formation (reviewed in McNally and Stein 2017). Wnt4 plays a role in mouse mammary gland development during puberty and pregnancy (reviewed in Slepicka et al. 2021). Wnt4 expression is regulated by progesterone, as it is expressed in progesterone receptor-positive cells (reviewed in Tanos et al. 2012), and it acts as a paracrine mediator of progesterone signaling in the mammary gland (reviewed in McNally and Stein 2017). FGF signaling also plays a role in mammary placode formation, in particular Fgf10-mediated activation of Fgfr2b (reviewed in Mailleux et al. 2002, McNally and Stein 2017), but the FGF receptor Fgfr1 and ligands Fgf4, Fgf8, Fgf7, and Fgf17 are also expressed in the developing placode (reviewed in McNally and Stein 2017). Other signaling pathways studied in mouse that contribute to development of mammary glands and maintenance and differentiation of MaSC include Hedgehog signaling (reviewed in Lewis and Veltmaat 2004), NOTCH signaling (Bouras et al. 2008, reviewed in Edwards and Brennan 2021), and estrogen and progesterone signaling (Feng et al. 2007, reviewed in Tanos et al. 2012). The involvement of FGF10 in generation and maintenance of MaSCs appears to be conserved in humans (Qu et al. 2017, Ortiz et al. 2024).In normal adult human breast epithelium, mammary stem cells are rare and are located in the ductal part of terminal ductal lobular units (Villadsen et al. 2007; Ginestier et al. 2007).Recent studies indicate that the MaSC/MBiP cell population is heterogeneous, and it is likely that both early and late MaSCs exist with not completely overlapping sets of markers (Scheele et al. 2017, reviewed in Visvader and Stingl 2014 and Slepicka et al. 2021).

Compartments: extracellular region GO:0005576

Species
- FGF10 [extracellular region]: symbol species_189869; UniProt O15520 FGF10; Reactome R-HSA-189869; Reactome R-MMU-189869; Reactome R-RNO-189869; Reactome R-CFA-189869; Reactome R-BTA-189869; Reactome R-SSC-189869; Reactome R-DRE-189869. Derived from a Reactome EntityWithAccessionedSequence. This is a protein
- mammary stem cell: symbol species_9925889; Reactome R-HSA-9925889. Derived from a Reactome Cell. Not available
- embryonic non-neural surface ectoderm cell: symbol species_9925883; Reactome R-HSA-9925883. Derived from a Reactome Cell. Not available

Reactions
1. Embryonic ectoderm cell produces mammary stem cell: embryonic non-neural surface ectoderm cell => mammary stem cell
   stimulator: FGF10 [extracellular region]
   Reactome R-HSA-9925817, PMID 11519870, PMID 24162158, PMID 24124521, PMID 28132888, PMID 38289401, PMID 11599044
   This cell development step describes how mammary stem cells (MaSCs) originate from embryonic non-neural surface ectoderm cells.Embryonic ectodermal cells first produce epithelial cells of the mammary ridge in humans, which likely correspond to epithelial cells of the mammary placode in mice. However, as the cells of the mammary ridge, which appear during gestational weeks GW6 and GW7, have not been immunohistochemically characterized in humans and as direct extrapolation from findings in mouse mammary placodes may not be justified (reviewed in Gusterson and Stein 2012), this initial cell development step of the mammary cell lineages is not shown. Instead, production of MaSCs of the primary bud is depicted, as these cells have been partially immunohistochemically characterized in humans (re